Reaction: N(6)-(1-hydroxy-2-oxopropyl)-L-lysyl-[protein] + H2O = L-lysyl-[protein] + lactate
Not balanced or not checked.
Compounds:
- N(6)-(1-hydroxy-2-oxopropyl)-L-lysyl-[protein] (MNXM1090470; rheaG:12429)
- H2O (WATER; mnx:WATER), H2O, charge 0, SMILES [H]O[H]
- L-lysyl-[protein] (MNXM1091310; rheaG:9752)
- lactate (MNXM733758; chebi:24996), C3H5O3, charge -1, SMILES CC(O)C(=O)[O-]

The same reaction in each source database:
- Rhea: N(6)-(1-hydroxy-2-oxopropyl)-L-lysyl-[protein] + H2O = lactate + L-lysyl-[protein] + H(+)

Names: protein deglycase
EC numbers: 3.5.1.124 (protein deglycase)
Source identifiers: Rhea 49552
MetaNetX MNXR169380
